Reaction: S-Adenosyl-L-methionine + Desmethyldescarbamoylnovobiocin <-> S-Adenosyl-L-homocysteine + Descarbamoylnovobiocin (SABIO-RK)